EC 2.7.7.64: UTP-monosaccharide-1-phosphate uridylyltransferase (BRENDA) (part 3 of 3)

Purification:
- ammonium sulfate fractionation, ion exchange chromatography (DEAE), hydrophobic interaction chromatography, gel filtration and ion exchange chromatography (DEAE), recombinant protein: immobilized metal ion affinity chromatography, splitting off the fused thioredoxin and His-tag, ion exchange chromatography (DEAE); Pisum sativum [Kotake 2004]
- chelating chromatography (elution: 250 mM imidazole) followed by cleavage of N-terminal thioredoxin- and His-tag with thrombin and DEAE Sepharose FF chromatography; Arabidopsis thaliana [Kotake 2007]
- MonoQ HR 5/5 column chromatography; Cucumis melo [Dai 2006]
- on a 1-ml HisTrap HP Ni2+-chelating, a HiPrep 26/10 desalting, and a 1-ml Q-Sepharose FF anion exchange column; Leishmania major [Damerow 2010]
- recombinant; Pisum sativum [Kotake 2004]
- recombinant His-tagged enzyme from Escherichia coli strain BL21(DE3)pLysS by nickel affinity chromatography and gel filtration; Trypanosoma cruzi [Yang 2010]
- recombinant His-tagged enzyme from Escherichia coli strain T7 Express by nickel affinity chromatography and ultrafiltration; Hordeum vulgare subsp. vulgare [Wahl 2017]
- recombinant His6-biotin-tagged enzyme from Escherichia coli strain BL21(DE3) by affinity chromatography, tag cleavage via TEV protease, and dialysis; Leishmania major [Prakash 2019]
- using Ni-NTA chromatography; Trypanosoma cruzi, Leishmania major [Yang 2010, Dickmanns 2011]
- using Ni-NTA chromatography, ion-exchange and gel filtration; Leishmania major [Damerow 2010]

Application:
- molecular biology (polyclonal rabbit anti-AtUSP antibody recognizes USP1 and USP2); Arabidopsis thaliana [Gronwald 2008]
- synthesis (in mammals, uridine 5'-diphosphate-glucose (UDP-Glc) and uridine 5'-diphosphate-glucuronic acid (UDP-GlcA) are common building blocks of glycans and glycoconjugates. The commercial demand for these high-energy donors is increasing. To produce valuable UDP-GlcA in a cost-effective way, UDP-sugar pyrophosphorylase from Arabidopsis thaliana is constitutively expressed in Pichia pastoris and secreted into the extracellular medium. The synthesis of 4.2 g UDP-GlcA or 5.5 g UDP-Glc per liter of culture is revealed in the culture medium, without any need for purification. An anion exchange chromatography purification method for UDP-sugars is also developed. This route opens a door to large-scale production of the cheaper UDP-GlcA); Arabidopsis thaliana [Zang 2019]
- synthesis (the enzyme is useful for the highly efficient production of UDP-galacturonic acid for studies on pectin biosynthesis); Pisum sativum [Ohashi 2006]
- synthesis (use of UDP-sugar pyrophosphorylase (USP) from Arabidopsis thaliana with a galactokinase from Streptococcus pneumoniae TIGR4 (SpGalK) and an inorganic diphosphatase (PPase) to effectively synthesize UDP-sugars); Arabidopsis thaliana [Liu 2013]

Names used:
- AtUSP; Arabidopsis thaliana [Schnurr 2006, Kotake 2007, Zang 2019]
- AtUSP (two isoforms: USP1 and USP2, Arabidopsis thaliana); Arabidopsis thaliana [Gronwald 2008]
- GL50803_29307; Giardia intestinalis [Ebrecht 2015]
- HvUSP; Hordeum vulgare subsp. vulgare [Wahl 2017]
- PsUSP; Pisum sativum [Kotake 2004]
- TcSloppy; Trypanosoma cruzi [Yang 2010]
- UDP-Gal/Glc PPase; Cucumis melo [Dai 2006]
- UDP-galactose/glucose pyrophosphorylase; Cucumis melo [Dai 2006]
- UDP-sugar pyrophosphorylase; Thermus caldophilus, Pisum sativum, Arabidopsis thaliana, Leishmania major, Bifidobacterium longum, Trypanosoma cruzi, Hordeum vulgare subsp. vulgare [Kim 1999, Kotake 2004, Kotake 2007, Gronwald 2008, Siddique 2009, Damerow 2010, Muthana 2012, Yang 2010, Dickmanns 2011, Geserick 2013a, Zang 2019, Wahl 2017, Prakash 2019]
- UDP-sugar-producing pyrophosphorylase; Leishmania major [Prakash 2019]
- UGGPase; Cucumis melo [Dai 2006]
- USP; Arabidopsis thaliana, Leishmania major, Bifidobacterium longum [Kotake 2007, Gronwald 2008, Damerow 2010, Muthana 2012, Dickmanns 2011, Geserick 2013a, Liu 2013, Geserick 2013b, Zang 2019, Prakash 2019]
- USPase; Populus deltoides [Kim 2013]

References:
[Ohashi 2006] Ohashi, T.; Cramer, N.; Ishimizu, T.; Hase, S. Preparation of UDP-galacturonic acid using UDP-sugar pyrophosphorylase (2006), Anal. Biochem., 352, 182-187.
[Kim 1999] Kim, J.S.; Koh, S.; Shin, H.J.; Lee, D.S.; Lee, S.Y. Biochemical characterization of a UDP-sugar pyrophosphorylase from Thermus caldophilus GK24 (1999), Biotechnol. Appl. Biochem., 29, 11-17.
[Kotake 2004] Kotake, T.; Yamaguchi, D.; Ohzono, H.; Hojo, S.; Kaneko, S.; Ishida, H.K.; Tsumuraya, Y. UDP-sugar pyrophosphorylase with broad substrate specificity toward various monosaccharide 1-phosphates from pea sprouts (2004), J. Biol. Chem., 279, 45728-45736.
[Schnurr 2006] Schnurr, J.A.; Storey, K.K.; Jung, H.J.; Somers, D.A.; Gronwald, J.W. UDP-sugar pyrophosphorylase is essential for pollen development in Arabidopsis (2006), Planta, 224, 520-532.
[Dai 2006] Dai, N.; Petreikov, M.; Portnoy, V.; Katzir, N.; Pharr, D.M.; Schaffer, A.A. Cloning and expression analysis of a UDP-galactose/glucose pyrophosphorylase from melon fruit provides evidence for the major metabolic pathway of galactose metabolism in raffinose oligosaccharide metabolizing plants (2006), Plant Physiol., 142, 294-304.
[Kotake 2007] Kotake, T.; Hojo, S.; Yamaguchi, D.; Aohara, T.; Konishi, T.; Tsumuraya, Y. Properties and physiological functions of UDP-sugar pyrophosphorylase in Arabidopsis (2007), Biosci. Biotechnol. Biochem., 71, 761-771.
[Gronwald 2008] Gronwald, J.W.; Miller, S.S.; Vance, C.P. Arabidopsis UDP-sugar pyrophosphorylase: Evidence for two isoforms (2008), Plant Physiol. Biochem., 46, 1101-1105.
[Siddique 2009] Siddique, S.; Endres, S.; Atkins, J.M.; Szakasits, D.; Wieczorek, K.; Hofmann, J.; Blaukopf, C.; Urwin, P.E.; Tenhaken, R.; Grundler, F.M.; Kreil, D.P.; Bohlmann, H. Myo-inositol oxygenase genes are involved in the development of syncytia induced by Heterodera schachtii in Arabidopsis roots (2009), New Phytol., 184, 457-472.
[Damerow 2010] Damerow, S.; Lamerz, A.C.; Haselhorst, T.; Fuehring, J.; Zarnovican, P.; von Itzstein, M.; Routier, F.H. Leishmania UDP-sugar pyrophosphorylase: the missing link in galactose salvage? (2010), J. Biol. Chem., 285, 878-887.
[Muthana 2012] Muthana, M.M.; Qu, J.; Li, Y.; Zhang, L.; Yu, H.; Ding, L.; Malekan, H.; Chen, X. Efficient one-pot multienzyme synthesis of UDP-sugars using a promiscuous UDP-sugar pyrophosphorylase from Bifidobacterium longum (BLUSP) (2012), Chem. Commun. (Camb. ), 48, 2728-2730.
[Yang 2010] Yang, T.; Bar-Peled, M. Identification of a novel UDP-sugar pyrophosphorylase with a broad substrate specificity in Trypanosoma cruzi (2010), Biochem. J., 429, 533-543.
[Dickmanns 2011] Dickmanns, A.; Damerow, S.; Neumann, P.; Schulz, E.C.; Lamerz, A.C.; Routier, F.H.; Ficner, R. Structural basis for the broad substrate range of the UDP-sugar pyrophosphorylase from Leishmania major (2011), J. Mol. Biol., 405, 461-478.
[Geserick 2013a] Geserick, C.; Tenhaken, R. UDP-sugar pyrophosphorylase is essential for arabinose and xylose recycling, and is required during vegetative and reproductive growth in Arabidopsis (2013), Plant J., 74, 239-247.
[Ebrecht 2015] Ebrecht, A.C.; Asencion Diez, M.D.; Piattoni, C.V.; Guerrero, S.A.; Iglesias, A.A. The UDP-glucose pyrophosphorylase from Giardia lamblia is redox regulated and exhibits promiscuity to use galactose-1-phosphate (2015), Biochim. Biophys. Acta, 1850, 88-96.
[Liu 2013] Liu, J.; Zou, Y.; Guan, W.; Zhai, Y.; Xue, M.; Jin, L.; Zhao, X.; Dong, J.; Wang, W.; Shen, J.; Wang, P.G.; Chen, M. Biosynthesis of nucleotide sugars by a promiscuous UDP-sugar pyrophosphorylase from Arabidopsis thaliana (AtUSP) (2013), Bioorg. Med. Chem. Lett., 23, 3764-3768.
[Kim 2013] Kim, B.; Ahn, J. Characterization of uridine diphosphate-sugar pyrophosphorylase from Populus deltoids (2013), J. Korean Soc. Appl. Biol. Chem., 56, 525-531.
[Geserick 2013b] Geserick, C.; Tenhaken, R. UDP-sugar pyrophosphorylase controls the activity of proceeding sugar-1-kinases enzymes (2013), Plant Signal. Behav., 8, e25478.
[Zang 2019] Zang, L.; Du, R.; Zang, H.; Wang, F.; Sheng, J. Production of Arabidopsis thaliana UDP-sugar pyrophosphorylase by Pichia pastoris and its application in efficient UDP-Glucose and UDP-glucuronic acid synthesis (2019), Appl. Biochem. Microbiol., 55, 631-638 .
[Wahl 2017] Wahl, C.; Spiertz, M.; Elling, L. Characterization of a new UDP-sugar pyrophosphorylase from Hordeum vulgare (barley) (2017), J. Biotechnol., 258, 51-55 .
[Prakash 2019] Prakash, O.; Fuehring, J.; Post, J.; Shepherd, S.M.; Eadsforth, T.C.; Gray, D.; Fedorov, R.; Routier, F.H. Identification of Leishmania major UDP-sugar pyrophosphorylase inhibitors using biosensor-based small molecule fragment library screening (2019), Molecules, 24, 996 .